Equation: [(1R)-2,2,3-trimethyl-5-oxocyclopent-3-en-1-yl]acetate + ATP + CoA = [(1R)-2,2,3-trimethyl-5-oxocyclopent-3-enyl]acetyl-CoA + AMP + diphosphate
Participants:
- [(1R)-2,2,3-trimethyl-5-oxocyclopent-3-en-1-yl]acetate [[(R)-2,2,3-trimethyl-5-oxocyclopent-3-en-1-yl]acetate]: CHEBI:64815; formula C10H13O3, charge -1; SMILES CC1=CC(=O)[C@H](CC(=O)[O-])C1(C)C
- ATP [ATP(4−)]: CHEBI:30616; formula C10H12N5O13P3, charge -4; SMILES Nc1ncnc2c1ncn2[C@@H]1O[C@H](COP(=O)([O-])OP(=O)([O-])OP(=O)([O-])[O-])[C@@H](O)[C@H]1O
- CoA [coenzyme A(4−)]: CHEBI:57287; formula C21H32N7O16P3S, charge -4; SMILES CC(C)(COP(=O)([O-])OP(=O)([O-])OC[C@H]1O[C@@H](n2cnc3c(N)ncnc32)[C@H](O)[C@@H]1OP(=O)([O-])[O-])[C@@H](O)C(=O)NCCC(=O)NCCS
- [(1R)-2,2,3-trimethyl-5-oxocyclopent-3-enyl]acetyl-CoA [[(1R)-2,2,3-trimethyl-5-oxocyclopent-3-enyl]acetyl-CoA(4−)]: CHEBI:64784; formula C31H44N7O18P3S, charge -4; SMILES CC1=CC(=O)[C@H](CC(=O)SCCNC(=O)CCNC(=O)[C@H](O)C(C)(C)COP(=O)([O-])OP(=O)([O-])OC[C@H]2O[C@@H](n3cnc4c(N)ncnc43)[C@H](O)[C@@H]2OP(=O)([O-])[O-])C1(C)C
- AMP [adenosine 5'-monophosphate(2−)]: CHEBI:456215; formula C10H12N5O7P, charge -2; SMILES Nc1ncnc2c1ncn2[C@@H]1O[C@H](COP(=O)([O-])[O-])[C@@H](O)[C@H]1O
- diphosphate [diphosphate(3−)]: CHEBI:33019; formula HO7P2, charge -3; SMILES O=P([O-])([O-])OP(=O)([O-])O
Reaction SMILES (left to right): CC1=CC(=O)[C@H](CC(=O)[O-])C1(C)C.NC1=NC=NC2=C1N=CN2[C@@H]1O[C@H](COP(=O)([O-])OP(=O)([O-])OP(=O)([O-])[O-])[C@@H](O)[C@H]1O.CC(C)(COP(=O)([O-])OP(=O)([O-])OC[C@H]1O[C@@H](N2C=NC3=C2N=CN=C3N)[C@H](O)[C@@H]1OP(=O)([O-])[O-])[C@@H](O)C(=O)NCCC(=O)NCCS>>CC1=CC(=O)[C@H](CC(=O)SCCNC(=O)CCNC(=O)[C@H](O)C(C)(C)COP(=O)([O-])OP(=O)([O-])OC[C@H]2O[C@@H](N3C=NC4=C3N=CN=C4N)[C@H](O)[C@@H]2OP(=O)([O-])[O-])C1(C)C.NC1=NC=NC2=C1N=CN2[C@@H]1O[C@H](COP(=O)([O-])[O-])[C@@H](O)[C@H]1O.O=P([O-])([O-])OP(=O)([O-])O
Status: approved, chemically balanced.
Specific form of: a carboxylate + ATP + CoA = an acyl-CoA + AMP + diphosphate (RHEA:24336)

Literature: PMID:6848481

Enzyme classification: EC 6.2.1.38, (2,2,3-trimethyl-5-oxocyclopent-3-enyl)acetyl-CoA synthase
Gene Ontology function: GO:0018855 2-oxo-delta3-4,5,5-trimethylcyclopentenylacetyl-CoA synthetase activity
Cross-references: MetaCyc R545-RXN; KEGG R10003
Rhea entry RHEA:33419.
